ribulose-phosphate 3-epimerase (At1g63290, UniProt Q9C8T3)

Organism: Arabidopsis thaliana
EC: 5.1.3.1

Function:
Ribulose-phosphate 3-epimerase is an enzyme found in the chloroplast that catalyzes the interconversion of D-ribulose 5-phosphate and D-xylulose 5-phosphate. It requires a divalent metal cation as a cofactor. In Arabidopsis thaliana, it is encoded by 2 genes (At1g63290, At5g61410).

Reactions catalysed:
D-Ribulose 5-phosphate <=> Xylulose 5-phosphate
Xylulose 5-phosphate <=> D-Ribulose 5-phosphate